Left side:
- tRNA(Glu): GENERIC:9663; reactive part AMP 3'-end residue (CHEBI:78442)
- L-glutamate [L-glutamate(1−)]: CHEBI:29985; formula C5H8NO4, charge -1; SMILES [NH3+][C@@H](CCC(=O)[O-])C(=O)[O-]
- ATP [ATP(4−)]: CHEBI:30616; formula C10H12N5O13P3, charge -4; SMILES Nc1ncnc2c1ncn2[C@@H]1O[C@H](COP(=O)([O-])OP(=O)([O-])OP(=O)([O-])[O-])[C@@H](O)[C@H]1O
Right side:
- L-glutamyl-tRNA(Gln): GENERIC:9684; reactive part 3'-(L-glutamate)adenylyl group (CHEBI:78520)
- AMP [adenosine 5'-monophosphate(2−)]: CHEBI:456215; formula C10H12N5O7P, charge -2; SMILES Nc1ncnc2c1ncn2[C@@H]1O[C@H](COP(=O)([O-])[O-])[C@@H](O)[C@H]1O
- diphosphate [diphosphate(3−)]: CHEBI:33019; formula HO7P2, charge -3; SMILES O=P([O-])([O-])OP(=O)([O-])O
Reaction SMILES (left to right): *P(=O)([O-])OC[C@H]1O[C@@H](N2C=NC3=C(N)N=CN=C32)[C@H](O)[C@@H]1O.[NH3+][C@@H](CCC(=O)[O-])C(=O)[O-].NC1=NC=NC2=C1N=CN2[C@@H]1O[C@H](COP(=O)([O-])OP(=O)([O-])OP(=O)([O-])[O-])[C@@H](O)[C@H]1O>>*P(=O)([O-])OC[C@H]1O[C@@H](N2C=NC3=C2N=CN=C3N)[C@H](O)[C@@H]1OC(=O)[C@@H]([NH3+])CCC(=O)[O-].NC1=NC=NC2=C1N=CN2[C@@H]1O[C@H](COP(=O)([O-])[O-])[C@@H](O)[C@H]1O.O=P([O-])([O-])OP(=O)([O-])O
Status: approved, chemically balanced.

Enzymes curated in Swiss-Prot (2 proteins, 2 organisms):
- Helicobacter pylori (strain ATCC 700392 / 26695) (Campylobacter pylori): gltX2, GlutamylGlutaminyl-tRNA synthetase (O25360)
- Helicobacter pylori (strain J99 / ATCC 700824) (Campylobacter pylori J99): gltX2, GlutamylGlutaminyl-tRNA synthetase (Q9ZLJ1)

Literature: PMID:13679580, PMID:14615592

These participants make up RHEA:51156: tRNA(Glu) + L-glutamate + ATP = L-glutamyl-tRNA(Gln) + AMP + diphosphate
